Ligand: IL4R
Organism: Homo sapiens
Protein name: Interleukin-4 receptor subunit alpha

Receptors in cell-cell communication lists:
- PCDHGB6 (Protocadherin gamma-B6): listed by Cellinker (via LIANA)
- SIGLEC8 (Sialic acid-binding Ig-like lectin 8): listed by Cellinker (via LIANA)